bambuterol
Mus musculus, Comparative Toxicogenomics Database, MeSH C047766

Bambuterol results in decreased activity of protein:
- Ache (PMID 18582854)
- Bche (PMID 15652380)
